# Prkar2b

Organism: Mus musculus
Source: iPTMnet
Note: the organism is that of the substrates

Substrates (phosphorylation sites) (1):
- Prkar2b (protein kinase, cAMP dependent regulatory, type II beta): S112 (SIGNOR); PMID 15822905
